CadC regulon
Escherichia coli K-12 MG1655, RegulonDB 14.5

CadC is a metal-sensitive transcriptional activator that regulates the expression of genes involved in cadaverine synthesis and excretion under low external pH and high concentrations of lysine . Two binding sites for CadC, Cad1 and Cad2, have been determined in the cadBA operon. While Cad1 contains an inverted repeat sequence and has a preference for AT-rich regions , Cad2 lacks either an inverted repeat or a palindromic sequence. Both binding sites are necessary for cadBA activation. Under aerobic conditions, H-NS represses the cadBA operon. Upon binding to Cad1, CadC releases bound H-NS molecules, dissolving the H-NS repressor complex and allowing RNA polymerase binding. Transcription of cadBA is finally activated once a molecule of CadC binds to Cad2 . CadC is an integral membrane protein that belongs to the ToxR-like family of transcriptional activators. It features a cytoplasmic DNA-binding N-terminal domain, a transmembrane domain, and a periplasmic C-terminal domain .

Encoded by: cadC
Also called: CadC
Active forms: CadC
Regulator type: transcription factor
Targets: 3 genes (3 activated, 0 repressed, 0 both)
Site symmetry: inverted-repeat
Sequences: binding site in capitals, flanks in lower case

Regulated transcription units and genes:
- cadBA (promoter cadBp, sigma70): cadB, lysine:cadaverine antiporter; cadA, lysine decarboxylase 1
    activator, site ttaataaaaaACCTCAAGTTCTCACTTACAGAAACTTTTGTgttatttcac at -71.0 from the transcription start; strong evidence (binding of purified proteins; gene expression analysis). PMID 16491024, 30740540
    activator, site caatccattgTAAACATTAAATGTTTAtcttttcatg at -139.0 from the transcription start; strong evidence (binding of purified proteins; gene expression analysis; high-throughput dna affinity purification (dap) sequencing). PMID 16491024, 30740540, 1370290, 34824476
- cadC (promoter cadCp, sigma70): cadC, DNA-binding transcriptional activator CadC
    activator; weak evidence (gene expression analysis). PMID 1370290
